2,4,5,2',5'-pentachlorobiphenyl
Rattus norvegicus, Comparative Toxicogenomics Database, MeSH C009828

2,4,5,2',5'-pentachlorobiphenyl results in increased expression of mRNA:
- Cyp2b1, Cyp3a23-3a1, Nr1i2, Nr1i3 (PMID 23770461)

2,4,5,2',5'-pentachlorobiphenyl results in increased activity of protein:
- Cyp2b1, Cyp2b2 (PMID 15093247)

2,4,5,2',5'-pentachlorobiphenyl results in increased expression of protein:
- Cyp2b1, Cyp3a23-3a1 (PMID 23770461)

2,4,5,2',5'-pentachlorobiphenyl results in decreased activity of protein:
- Dio1 (PMID 15254343)

Interactions in context:
- [2,5,2',5'-tetrachlorobiphenyl co-treated with 2,2',3,5',6-pentachlorobiphenyl co-treated with 2,4,5,2',5'-pentachlorobiphenyl co-treated with 2,3,3',4',6-pentachlorobiphenyl co-treated with 2,3',4,4',5-pentachlorobiphenyl co-treated with 2,2',3',4,4',5-hexachlorobiphenyl co-treated with 2,4,5,2',4',5'-hexachlorobiphenyl] results in increased expression of ABCC3 mRNA (PMID 29142165)
- [2,4,5,2',5'-pentachlorobiphenyl co-treated with 2,4,5,2',4',5'-hexachlorobiphenyl co-treated with PCB 180] inhibits the reaction [Lipopolysaccharides results in increased secretion of CCL2 protein] (PMID 26141388)
- [2,4,5,2',5'-pentachlorobiphenyl co-treated with 2,4,5,2',4',5'-hexachlorobiphenyl] inhibits the reaction [Lipopolysaccharides results in increased secretion of CCL2 protein] (PMID 26141388)
- [2,4,5,2',5'-pentachlorobiphenyl co-treated with PCB 180] inhibits the reaction [Lipopolysaccharides results in increased secretion of CCL2 protein] (PMID 26141388)
- NR1I2 gene mutant form inhibits the reaction [2,4,5,2',5'-pentachlorobiphenyl results in increased expression of CYP2B1 protein] (PMID 23770461)
- NR1I2 gene mutant form promotes the reaction [2,4,5,2',5'-pentachlorobiphenyl results in increased expression of CYP2B1 mRNA] (PMID 23770461)
- NR1I3 gene mutant form inhibits the reaction [2,4,5,2',5'-pentachlorobiphenyl results in increased expression of CYP2B1 mRNA] (PMID 23770461)
- NR1I3 gene mutant form inhibits the reaction [2,4,5,2',5'-pentachlorobiphenyl results in increased expression of CYP2B1 protein] (PMID 23770461)
- Okadaic Acid inhibits the reaction [2,4,5,2',5'-pentachlorobiphenyl results in increased expression of CYP2B1 mRNA] (PMID 23770461)
- Okadaic Acid inhibits the reaction [2,4,5,2',5'-pentachlorobiphenyl results in increased expression of CYP2B1 protein] (PMID 23770461)
- NR1I3 gene mutant form inhibits the reaction [2,4,5,2',5'-pentachlorobiphenyl results in increased expression of CYP3A23-3A1 mRNA] (PMID 23770461)
- Okadaic Acid inhibits the reaction [2,4,5,2',5'-pentachlorobiphenyl results in increased expression of CYP3A23-3A1 mRNA] (PMID 23770461)
- Okadaic Acid inhibits the reaction [2,4,5,2',5'-pentachlorobiphenyl results in increased expression of CYP3A23-3A1 protein] (PMID 23770461)
- [2,4,5,2',5'-pentachlorobiphenyl co-treated with 2,4,5,2',4',5'-hexachlorobiphenyl co-treated with PCB 180] inhibits the reaction [Lipopolysaccharides results in increased secretion of IL6 protein] (PMID 26141388)
- [2,4,5,2',5'-pentachlorobiphenyl co-treated with 2,4,5,2',4',5'-hexachlorobiphenyl] inhibits the reaction [Lipopolysaccharides results in increased secretion of IL6 protein] (PMID 26141388)
- [2,4,5,2',5'-pentachlorobiphenyl co-treated with PCB 180] inhibits the reaction [Lipopolysaccharides results in increased secretion of IL6 protein] (PMID 26141388)
- [2,4,5,2',5'-pentachlorobiphenyl co-treated with 2,4,5,2',4',5'-hexachlorobiphenyl co-treated with PCB 180] inhibits the reaction [Lipopolysaccharides results in increased expression of NOS2 protein] (PMID 26141388)
- [2,4,5,2',5'-pentachlorobiphenyl co-treated with 2,4,5,2',4',5'-hexachlorobiphenyl] inhibits the reaction [Lipopolysaccharides results in increased expression of NOS2 protein] (PMID 26141388)
- [2,4,5,2',5'-pentachlorobiphenyl co-treated with PCB 180] inhibits the reaction [Lipopolysaccharides results in increased expression of NOS2 protein] (PMID 26141388)
- [2,4,5,2',5'-pentachlorobiphenyl co-treated with 2,4,5,2',4',5'-hexachlorobiphenyl co-treated with PCB 180] inhibits the reaction [Lipopolysaccharides results in increased expression of PTGS2 protein] (PMID 26141388)
- [2,4,5,2',5'-pentachlorobiphenyl co-treated with 2,4,5,2',4',5'-hexachlorobiphenyl] inhibits the reaction [Lipopolysaccharides results in increased expression of PTGS2 protein] (PMID 26141388)
- [2,4,5,2',5'-pentachlorobiphenyl co-treated with PCB 180] inhibits the reaction [Lipopolysaccharides results in increased expression of PTGS2 protein] (PMID 26141388)
- [2,5,2',5'-tetrachlorobiphenyl co-treated with 2,2',3,5',6-pentachlorobiphenyl co-treated with 2,4,5,2',5'-pentachlorobiphenyl co-treated with 2,3,3',4',6-pentachlorobiphenyl co-treated with 2,3',4,4',5-pentachlorobiphenyl co-treated with 2,2',3',4,4',5-hexachlorobiphenyl co-treated with 2,4,5,2',4',5'-hexachlorobiphenyl] results in increased expression of SLC7A5 mRNA (PMID 29142165)
- [2,5,2',5'-tetrachlorobiphenyl co-treated with 2,2',3,5',6-pentachlorobiphenyl co-treated with 2,4,5,2',5'-pentachlorobiphenyl co-treated with 2,3,3',4',6-pentachlorobiphenyl co-treated with 2,3',4,4',5-pentachlorobiphenyl co-treated with 2,2',3',4,4',5-hexachlorobiphenyl co-treated with 2,4,5,2',4',5'-hexachlorobiphenyl] results in increased expression of SLCO1A2 mRNA (PMID 29142165)
- 2,4,5,2',5'-pentachlorobiphenyl results in increased expression of and results in increased activity of UGT1A1 protein (PMID 15254343)
- 2,4,5,2',5'-pentachlorobiphenyl results in increased expression of and results in increased activity of UGT1A6 protein (PMID 15254343)
